Caption: Paired-end sequencing was performed on the Illumina HiSeq, FastQC was used to assess sequencing quality, reads were aligned to the bovine genome with Spliced Transcripts Alignment to a Reference (STAR), counts were assigned to genes with HTseq-count, Edge-R was used to calculate differential gene expression, Kyoto encyclopaedia of genes and genomes (KEGG) pathway and gene ontology analysis were performed in GoSeq, functional annotation clustering and gene functional analysis was performed with Database for Annotation, Visualization and Integrated Discovery (DAVID), biological functional analysis was performed with Ingenuity Pathway Analysis (IPA) downstream effects.
Paper: Characterisation of the Whole Blood mRNA Transcriptome in Holstein-Friesian and Jersey Calves in Response to Gradual Weaning. D. Johnston, et al. PLoS One. 2016;11(8):e0159707. PMC4968839, F2
Pathway figure: Characterisation of the Whole Blood mRNA Transcriptome in Holstein-Friesian and Jersey Calves in Response to Gradual Weaning
